MNXR185560: calcium hydrogenphosphate:proton symport

Reaction: PMF (MNXM01) [side 1] + calcium hydrogenphosphate (MNXM1100512) [side 1] = PMF (MNXM01) [side 2] + calcium hydrogenphosphate (MNXM1100512) [side 2]
Mass and charge balanced. Transport between compartments.
Compounds:
- PMF (MNXM01; mnx:PMF), H, charge 1, SMILES [H+]
- calcium hydrogenphosphate (MNXM1100512; seedM:cpd32459)

The same reaction in each source database:
- ModelSEED rxn44139 (calcium hydrogenphosphate:proton symport): H+ [outside] + calcium hydrogenphosphate [outside] = H+ [inside] + calcium hydrogenphosphate [inside]
